EC 1.1.1.266: dTDP-4-dehydro-6-deoxyglucose reductase (BRENDA)
Reaction: dTDP-alpha-D-fucopyranose + NAD(P)+ = dTDP-4-dehydro-6-deoxy-alpha-D-glucose + NAD(P)H + H+
Class: Oxidoreductases > Acting on the CH-OH group of donors > With NAD+ or NADP+ as acceptor
Synonyms: dTDP-4-keto-6-deoxyglucose reductase
BRENDA pathways: dTDPLrhamnose biosynthesis
KEGG pathways: Biosynthesis of secondary metabolites; Polyketide sugar unit biosynthesis
MetaCyc pathways: dTDP-beta-D-fucofuranose biosynthesis; superpathway of dTDP-glucose-derived O-antigen building blocks biosynthesis

Protein:
- serotype b; Aggregatibacter actinomycetemcomitans, Aggregatibacter actinomycetemcomitans Y4 [Yoshida 1999]

Natural substrates and products:
- dTDP-D-fucose + NADP+ <=> dTDP-4-dehydro-6-deoxy-D-glucose + NADPH; Aggregatibacter actinomycetemcomitans, Aggregatibacter actinomycetemcomitans Y4 [Yoshida 1999]

Cofactors:
- NADP+; Aggregatibacter actinomycetemcomitans [Yoshida 1999]

KM:
- 0.029 mM for NADPH (sequential reaction mechanism); Aggregatibacter actinomycetemcomitans [Yoshida 1999]
- 0.097 mM for dTDP-4-keto-6-deoxy-D-glucose (sequential reaction mechnism); Aggregatibacter actinomycetemcomitans [Yoshida 1999]

kcat:
- 43.5 s-1 for dTDP-4-keto-6-deoxy-D-glucose; Aggregatibacter actinomycetemcomitans [Yoshida 1999]

Cloning:
- expression in Escherichia coli; Aggregatibacter actinomycetemcomitans [Yoshida 1999]

Purification:
- to homogeneity, recombinant enzyme; Aggregatibacter actinomycetemcomitans [Yoshida 1999]

Names used:
- dTDP-4-keto-6-deoxyglucose reductase; Anoxybacillus tepidamans [Zayni 2007]

Organism:
- Anoxybacillus tepidamans [Zayni 2007]
- Anoxybacillus tepidamans GS5-97T [Zayni 2007]

References:
[Yoshida 1999] Yoshida, Y.; Nakano, Y.; Nezu, T.; Yamashita, Y.; Koga, T. A novel NDP-6-deoxyhexosyl-4-ulose reductase in the pathway for the synthesis of thymidine diphosphate-D-fucose (1999), J. Biol. Chem., 274, 16933-16939.
[Zayni 2007] Zayni, S.; Steiner, K.; Pfoestl, A.; Hofinger, A.; Kosma, P.; Schaeffer, C.; Messner, P. The dTDP-4-dehydro-6-deoxyglucose reductase encoding fcd gene is part of the surface layer glycoprotein glycosylation gene cluster of Geobacillus tepidamans GS5-97T (2007), Glycobiology, 17, 433-443.